Ligand: POMC
Organism: Homo sapiens
Protein name: Pro-opiomelanocortin

Receptors in cell-cell communication lists:
- MC5R (Melanocortin receptor 5): listed by Baccin 2019 (via LIANA), CellChatDB (via LIANA), CellChatDB v2, CellPhoneDB (via LIANA), CellPhoneDB v5, CellTalkDB, Cellinker (via LIANA), ConnectomeDB2025, EMBRACE (via LIANA), Guide to Pharmacology (via LIANA), HPMR (via LIANA), LIANA consensus, LRdb, NicheNet v1, NicheNet v2, OmniPath ligrecextra, Pavlicev 2017, Qiao 2014, Ramilowski 2015, connectomeDB2020, iTALK; MELANOCORTIN signalling; secreted signaling; KEGG: hsa04080; Signaling by Proopiomelanocortin; ligand-receptor; secreted ligand; literature supported; stimulation; PMID 26198319, 32196115, 32103204, 11785979, 7774675, 12007532, 11606131, 8185570, 20371771, 9058374
- MC1R (Melanocyte-stimulating hormone receptor): listed by Baccin 2019 (via LIANA), CellChatDB (via LIANA), CellChatDB v2, CellPhoneDB (via LIANA), CellPhoneDB v5, CellTalkDB, Cellinker (via LIANA), ConnectomeDB2025, Guide to Pharmacology (via LIANA), HPMR (via LIANA), LIANA consensus, LRdb, NicheNet v1, NicheNet v2, OmniPath ligrecextra, Pavlicev 2017, Qiao 2014, Ramilowski 2015, connectomeDB2020, iTALK; MELANOCORTIN signalling; secreted signaling; KEGG: hsa04080; Signaling by Podocalyxin-like protein; ligand-receptor; secreted ligand; literature supported; stimulation; PMID 10942578, 1516719, 7774675, 12007532, 11041375, 20371771, 9058374, 19656324
- MC2R (Adrenocorticotropic hormone receptor): listed by Baccin 2019 (via LIANA), CellCall (via LIANA), CellChatDB (via LIANA), CellChatDB v2, CellPhoneDB (via LIANA), CellPhoneDB v5, CellTalkDB, Cellinker (via LIANA), ConnectomeDB2025, HPMR (via LIANA), LIANA consensus, LRdb, NicheNet v1, NicheNet v2, OmniPath ligrecextra, Pavlicev 2017, Qiao 2014, Ramilowski 2015, connectomeDB2020, iTALK; MELANOCORTIN signalling; secreted signaling; KEGG: hsa04080; Signaling by Proopiomelanocortin; ligand-receptor; secreted ligand; literature supported; stimulation; PMID 9058374, 12213892, 20371771
- MC3R (Melanocortin receptor 3): listed by Baccin 2019 (via LIANA), CellChatDB (via LIANA), CellChatDB v2, CellPhoneDB (via LIANA), CellPhoneDB v5, CellTalkDB, Cellinker (via LIANA), ConnectomeDB2025, Guide to Pharmacology (via LIANA), HPMR (via LIANA), LIANA consensus, LRdb, NicheNet v1, NicheNet v2, OmniPath ligrecextra, Pavlicev 2017, Qiao 2014, Ramilowski 2015, connectomeDB2020, iTALK; MELANOCORTIN signalling; secreted signaling; KEGG: hsa04080; Signaling by Proopiomelanocortin; ligand-receptor; secreted ligand; literature supported; stimulation; PMID 11024027, 10358030, 7774675, 10493100, 20371771, 17702843
- MC4R (Melanocortin receptor 4): listed by Baccin 2019 (via LIANA), CellChatDB (via LIANA), CellChatDB v2, CellPhoneDB (via LIANA), CellPhoneDB v5, CellTalkDB, Cellinker (via LIANA), ConnectomeDB2025, EMBRACE (via LIANA), Guide to Pharmacology (via LIANA), LIANA consensus, LRdb, NicheNet v1, NicheNet v2, OmniPath ligrecextra, Pavlicev 2017, Qiao 2014, Ramilowski 2015, connectomeDB2020, iTALK; MELANOCORTIN signalling; secreted signaling; KEGG: hsa04080; Signaling by Proopiomelanocortin; ligand-receptor; secreted ligand; literature supported; stimulation; PMID 11024027, 26198319, 32196115, 32103204, 8884876, 10493100, 11101306, 12165561, 9058374, 20371771, 20694162
- OPRK1 (Kappa-type opioid receptor): listed by Baccin 2019 (via LIANA), CellChatDB (via LIANA), CellChatDB v2, CellTalkDB, Cellinker (via LIANA), ConnectomeDB2025, EMBRACE (via LIANA), Guide to Pharmacology (via LIANA), HPMR (via LIANA), LIANA consensus, LRdb, NicheNet v1, NicheNet v2, OmniPath ligrecextra, Pavlicev 2017, Ramilowski 2015, connectomeDB2020, iTALK; OPIOID signalling; secreted signaling; KEGG: hsa04080; secreted ligand; inferred from the human pair; literature supported; stimulation; PMID 8624732, 9686407, 7624359, 29934561, 34724150
- OPRD1 (Delta-type opioid receptor): listed by Baccin 2019 (via LIANA), CellChatDB (via LIANA), CellChatDB v2, CellTalkDB, Cellinker (via LIANA), ConnectomeDB2025, EMBRACE (via LIANA), Guide to Pharmacology (via LIANA), LIANA consensus, LRdb, NicheNet v1, NicheNet v2, OmniPath ligrecextra, Pavlicev 2017, Ramilowski 2015, connectomeDB2020, iTALK; OPIOID signalling; secreted signaling; KEGG: hsa04080; secreted ligand; inferred from the human pair; literature supported; stimulation; PMID 15464143, 9686407, 23800967, 29934561, 34724150
- OPRM1 (Mu-type opioid receptor): listed by Baccin 2019 (via LIANA), CellChatDB (via LIANA), CellChatDB v2, CellTalkDB, Cellinker (via LIANA), ConnectomeDB2025, EMBRACE (via LIANA), HPMR (via LIANA), LIANA consensus, LRdb, NicheNet v1, NicheNet v2, OmniPath ligrecextra, Pavlicev 2017, Ramilowski 2015, connectomeDB2020, iTALK; OPIOID signalling; secreted signaling; KEGG: hsa04080; secreted ligand; literature supported; stimulation; PMID 15464143, 39009835, 36638794, 29934561, 34724150
- ADCYAP1R1 (Pituitary adenylate cyclase-activating polypeptide type I receptor): listed by CellCall (via LIANA), CellTalkDB, LIANA consensus, LRdb, NicheNet v1, OmniPath ligrecextra; predicted; stimulation; PMID 32196115
- TSHR (Thyrotropin receptor): listed by CellCall (via LIANA), CellTalkDB, LIANA consensus, LRdb, NicheNet v1, OmniPath ligrecextra; predicted; PMID 32196115
- ADRA2A (Alpha-2A adrenergic receptor): listed by CellTalkDB, LIANA consensus, LRdb, NicheNet v1, OmniPath ligrecextra; predicted; PMID 32196115
- ADRB2 (Beta-2 adrenergic receptor): listed by CellTalkDB, LIANA consensus, LRdb, NicheNet v1, OmniPath ligrecextra; predicted; PMID 32196115
- ADRB3 (Beta-3 adrenergic receptor): listed by CellTalkDB, LIANA consensus, LRdb, NicheNet v1, OmniPath ligrecextra; predicted; PMID 32196115
- GPR20 (G protein-coupled receptor 20): listed by CellTalkDB, LIANA consensus, LRdb, NicheNet v1, OmniPath ligrecextra; predicted; PMID 32196115
- GPR84 (G protein-coupled receptor 84): listed by CellTalkDB, LIANA consensus, LRdb, NicheNet v1, OmniPath ligrecextra; predicted; PMID 32196115
- GRM7 (Metabotropic glutamate receptor 7): listed by CellTalkDB, LIANA consensus, LRdb, NicheNet v1, OmniPath ligrecextra; predicted; PMID 32196115
- MTNR1A (Melatonin receptor type 1A): listed by CellTalkDB, LIANA consensus, LRdb, NicheNet v1, OmniPath ligrecextra; predicted; PMID 32196115
- OPRL1 (Nociceptin receptor): listed by CellChatDB (via LIANA), CellChatDB v2, LIANA consensus, NicheNet v1, OmniPath ligrecextra; OPIOID signalling; secreted signaling; KEGG: hsa04080; predicted
- PTH1R (Parathyroid hormone/parathyroid hormone-related peptide receptor): listed by CellTalkDB, LIANA consensus, LRdb, NicheNet v1, OmniPath ligrecextra; predicted; PMID 32196115
- RAMP2 (Receptor activity-modifying protein 2): listed by CellTalkDB, LIANA consensus, LRdb, NicheNet v1, OmniPath ligrecextra; predicted; PMID 32196115
- RAMP3 (Receptor activity-modifying protein 3): listed by CellTalkDB, LIANA consensus, LRdb, NicheNet v1, OmniPath ligrecextra; predicted; PMID 32196115
- VIPR1 (Vasoactive intestinal polypeptide receptor 1): listed by CellTalkDB, LIANA consensus, LRdb, NicheNet v1, OmniPath ligrecextra; predicted; PMID 32196115
- MRAP (Melanocortin-2 receptor accessory protein): listed by Cellinker (via LIANA), LIANA consensus
- VTN (Vitronectin): listed by NicheNet v1, Qiao 2014; predicted
- ACKR3 (Atypical chemokine receptor 3): listed by NicheNet v1; predicted
- ADORA1 (Adenosine receptor A1): listed by NicheNet v1; predicted
- ADORA2A (Adenosine receptor A2a): listed by NicheNet v1; predicted
- ADORA2B (Adenosine receptor A2b): listed by NicheNet v1; predicted
- ADORA3 (Adenosine receptor A3): listed by NicheNet v1; predicted
- ADRA2B (Alpha-2B adrenergic receptor): listed by NicheNet v1; predicted
- ADRA2C (Alpha-2C adrenergic receptor): listed by NicheNet v1; predicted
- ADRB1 (Beta-1 adrenergic receptor): listed by NicheNet v1; predicted
- AGTR2 (Type-2 angiotensin II receptor): listed by NicheNet v1; predicted
- APLNR (Apelin receptor): listed by NicheNet v1; predicted
- AVPR2 (Vasopressin V2 receptor): listed by NicheNet v1; predicted
- BDKRB1 (B1 bradykinin receptor): listed by NicheNet v1; predicted
- BDKRB2 (B2 bradykinin receptor): listed by NicheNet v1; predicted
- C3AR1 (C3a anaphylatoxin chemotactic receptor): listed by NicheNet v1; predicted
- C5AR1 (C5a anaphylatoxin chemotactic receptor 1): listed by NicheNet v1; predicted
- CALCR (Calcitonin receptor): listed by NicheNet v1; predicted
- CALCRL (Calcitonin gene-related peptide type 1 receptor): listed by NicheNet v1; predicted
- CASR (Extracellular calcium-sensing receptor): listed by NicheNet v1; predicted
- CCR1 (C-C chemokine receptor type 1): listed by NicheNet v1; predicted
- CCR10 (C-C chemokine receptor type 10): listed by NicheNet v1; predicted
- CCR2 (C-C chemokine receptor type 2): listed by NicheNet v1; predicted
- CCR3 (C-C chemokine receptor type 3): listed by NicheNet v1; predicted
- CCR4 (C-C chemokine receptor type 4): listed by NicheNet v1; predicted
- CCR5 (C-C chemokine receptor type 5): listed by NicheNet v1; predicted
- CCR6 (C-C chemokine receptor type 6): listed by NicheNet v1; predicted
- CCR7 (C-C chemokine receptor type 7): listed by NicheNet v1; predicted
- CCR8 (C-C chemokine receptor type 8): listed by NicheNet v1; predicted
- CCR9 (C-C chemokine receptor type 9): listed by NicheNet v1; predicted
- CHRM2 (Muscarinic acetylcholine receptor M2): listed by NicheNet v1; predicted
- CHRM4 (Muscarinic acetylcholine receptor M4): listed by NicheNet v1; predicted
- CNR1 (Cannabinoid receptor 1): listed by NicheNet v1; predicted
- CNR2 (Cannabinoid receptor 2): listed by NicheNet v1; predicted
- CRHR1 (Corticotropin-releasing hormone receptor 1): listed by NicheNet v1; predicted
- CRHR2 (Corticotropin-releasing hormone receptor 2): listed by NicheNet v1; predicted
- CXCR1 (C-X-C chemokine receptor type 1): listed by NicheNet v1; predicted
- CXCR2 (C-X-C chemokine receptor type 2): listed by NicheNet v1; predicted
- CXCR3 (C-X-C chemokine receptor type 3): listed by NicheNet v1; predicted
- CXCR4 (C-X-C chemokine receptor type 4): listed by NicheNet v1; predicted
- CXCR5 (C-X-C chemokine receptor type 5): listed by NicheNet v1; predicted
- CXCR6 (C-X-C chemokine receptor type 6): listed by NicheNet v1; predicted
- DRD1 (Dopamine receptor D1): listed by NicheNet v1; predicted
- DRD2 (Dopamine receptor D2): listed by NicheNet v1; predicted
- DRD3 (Dopamine receptor D3): listed by NicheNet v1; predicted
- DRD4 (Dopamine receptor D4): listed by NicheNet v1; predicted
- DRD5 (Dopamine receptor D5): listed by NicheNet v1; predicted
- FPR1 (N-formyl peptide receptor 1): listed by NicheNet v1; predicted
- FPR2 (N-formyl peptide receptor 2): listed by NicheNet v1; predicted
- FSHR (Follicle-stimulating hormone receptor): listed by NicheNet v1; predicted
- GABBR1 (Gamma-aminobutyric acid type B receptor subunit 1): listed by NicheNet v1; predicted
- GABBR2 (Gamma-aminobutyric acid type B receptor subunit 2): listed by NicheNet v1; predicted
- GALR1 (Galanin receptor type 1): listed by NicheNet v1; predicted
- GALR2 (Galanin receptor type 2): listed by NicheNet v1; predicted
- GALR3 (Galanin receptor type 3): listed by NicheNet v1; predicted
- GCGR (Glucagon receptor): listed by NicheNet v1; predicted
- GHRHR (Growth hormone-releasing hormone receptor): listed by NicheNet v1; predicted
- GIPR (Gastric inhibitory polypeptide receptor): listed by NicheNet v1; predicted
- GLP1R (Glucagon-like peptide 1 receptor): listed by NicheNet v1; predicted
- GLP2R (Glucagon-like peptide 2 receptor): listed by NicheNet v1; predicted
- GNAT2 (Guanine nucleotide-binding protein G(t) subunit alpha-2): listed by NicheNet v1; predicted
- GPBAR1 (G protein-coupled bile acid receptor 1): listed by NicheNet v1; predicted
- GPER1 (G protein-coupled estrogen receptor 1): listed by NicheNet v1; predicted
- GPR15 (G protein-coupled receptor 15): listed by NicheNet v1; predicted
- GPR150 (Probable G protein-coupled receptor 150): listed by NicheNet v1; predicted
- GPR17 (Uracil nucleotide/cysteinyl leukotriene receptor): listed by NicheNet v1; predicted
- GPR176 (G protein-coupled receptor 176): listed by NicheNet v1; predicted
- GPR18 (N-arachidonyl glycine receptor): listed by NicheNet v1; predicted
- GPR25 (C-X-C chemokine receptor GPR25): listed by NicheNet v1; predicted
- GPR27 (Probable G protein-coupled receptor 27): listed by NicheNet v1; predicted
- GPR45 (Probable G protein-coupled receptor 45): listed by NicheNet v1; predicted
- GPR55 (G protein-coupled receptor 55): listed by NicheNet v1; predicted
- GPR83 (G protein-coupled receptor 83): listed by NicheNet v1; predicted
- GRM2 (Metabotropic glutamate receptor 2): listed by NicheNet v1; predicted
- GRM3 (Metabotropic glutamate receptor 3): listed by NicheNet v1; predicted
- GRM4 (Metabotropic glutamate receptor 4): listed by NicheNet v1; predicted
- GRM6 (Metabotropic glutamate receptor 6): listed by NicheNet v1; predicted
- GRM8 (Metabotropic glutamate receptor 8): listed by NicheNet v1; predicted
- HCAR1 (Hydroxycarboxylic acid receptor 1): listed by NicheNet v1; predicted
- HCAR2 (Hydroxycarboxylic acid receptor 2): listed by NicheNet v1; predicted
- HCAR3 (Hydroxycarboxylic acid receptor 3): listed by NicheNet v1; predicted
- HLA-DRB3 (HLA class II histocompatibility antigen, DR beta 3 chain): listed by Qiao 2014
- HRH2 (Histamine H2 receptor): listed by NicheNet v1; predicted
- HRH3 (Histamine H3 receptor): listed by NicheNet v1; predicted
- HRH4 (Histamine H4 receptor): listed by NicheNet v1; predicted
- HTR1A (5-hydroxytryptamine receptor 1A): listed by NicheNet v1; predicted
- HTR1B (5-hydroxytryptamine receptor 1B): listed by NicheNet v1; predicted
- HTR1D (5-hydroxytryptamine receptor 1D): listed by NicheNet v1; predicted
- HTR1F (5-hydroxytryptamine receptor 1F): listed by NicheNet v1; predicted
- HTR4 (5-hydroxytryptamine receptor 4): listed by NicheNet v1; predicted
- HTR5A (5-hydroxytryptamine receptor 5A): listed by NicheNet v1; predicted
- HTR6 (5-hydroxytryptamine receptor 6): listed by NicheNet v1; predicted
- HTR7 (5-hydroxytryptamine receptor 7): listed by NicheNet v1; predicted
- LHCGR (Lutropin-choriogonadotropic hormone receptor): listed by NicheNet v1; predicted
- LPAR1 (Lysophosphatidic acid receptor 1): listed by NicheNet v1; predicted
- LPAR2 (Lysophosphatidic acid receptor 2): listed by NicheNet v1; predicted
- LPAR3 (Lysophosphatidic acid receptor 3): listed by NicheNet v1; predicted
- LPAR5 (Lysophosphatidic acid receptor 5): listed by NicheNet v1; predicted
- MCHR1 (Melanin-concentrating hormone receptor 1): listed by NicheNet v1; predicted
- MTNR1B (Melatonin receptor type 1B): listed by NicheNet v1; predicted
- NMUR1 (Neuromedin-U receptor 1): listed by NicheNet v1; predicted
- NMUR2 (Neuromedin-U receptor 2): listed by NicheNet v1; predicted
- NPBWR1 (Neuropeptides B/W receptor type 1): listed by NicheNet v1; predicted
- NPSR1 (Neuropeptide S receptor): listed by NicheNet v1; predicted
- NPY1R (Neuropeptide Y receptor type 1): listed by NicheNet v1; predicted
- NPY2R (Neuropeptide Y receptor type 2): listed by NicheNet v1; predicted
- NPY4R (Neuropeptide Y receptor type 4): listed by NicheNet v1; predicted
- NPY5R (Neuropeptide Y receptor type 5): listed by NicheNet v1; predicted
- OXGR1 (2-oxoglutarate receptor 1): listed by NicheNet v1; predicted
- P2RY12 (P2Y purinoceptor 12): listed by NicheNet v1; predicted
- P2RY13 (P2Y purinoceptor 13): listed by NicheNet v1; predicted
- P2RY14 (P2Y purinoceptor 14): listed by NicheNet v1; predicted
- P2RY4 (P2Y purinoceptor 4): listed by NicheNet v1; predicted
- PTGDR (Prostaglandin D2 receptor): listed by NicheNet v1; predicted
- PTGDR2 (Prostaglandin D2 receptor 2): listed by NicheNet v1; predicted
- PTGER2 (Prostaglandin E2 receptor EP2 subtype): listed by NicheNet v1; predicted
- PTGER3 (Prostaglandin E2 receptor EP3 subtype): listed by NicheNet v1; predicted
- PTGER4 (Prostaglandin E2 receptor EP4 subtype): listed by NicheNet v1; predicted
- PTGIR (Prostacyclin receptor): listed by NicheNet v1; predicted
- PTH2R (Parathyroid hormone 2 receptor): listed by NicheNet v1; predicted
- RAMP1 (Receptor activity-modifying protein 1): listed by NicheNet v1; predicted
- RXFP1 (Relaxin receptor 1): listed by NicheNet v1; predicted
- RXFP2 (Relaxin receptor 2): listed by NicheNet v1; predicted
- RXFP3 (Relaxin-3 receptor 1): listed by NicheNet v1; predicted
- RXFP4 (Relaxin-3 receptor 2): listed by NicheNet v1; predicted
- S1PR1 (Sphingosine 1-phosphate receptor 1): listed by NicheNet v1; predicted
- S1PR2 (Sphingosine 1-phosphate receptor 2): listed by NicheNet v1; predicted
- S1PR3 (Sphingosine 1-phosphate receptor 3): listed by NicheNet v1; predicted
- S1PR4 (Sphingosine 1-phosphate receptor 4): listed by NicheNet v1; predicted
- S1PR5 (Sphingosine 1-phosphate receptor 5): listed by NicheNet v1; predicted
- SCTR (Secretin receptor): listed by NicheNet v1; predicted
- SSTR1 (Somatostatin receptor type 1): listed by NicheNet v1; predicted
- SSTR2 (Somatostatin receptor type 2): listed by NicheNet v1; predicted
- SSTR3 (Somatostatin receptor type 3): listed by NicheNet v1; predicted
- SSTR4 (Somatostatin receptor type 4): listed by NicheNet v1; predicted
- SSTR5 (Somatostatin receptor type 5): listed by NicheNet v1; predicted
- SUCNR1 (Succinate receptor 1): listed by NicheNet v1; predicted
- TAAR1 (Trace amine-associated receptor 1): listed by NicheNet v1; predicted
- TAS2R1 (Taste receptor type 2 member 1): listed by NicheNet v1; predicted
- TAS2R10 (Taste receptor type 2 member 10): listed by NicheNet v1; predicted
- TAS2R13 (Taste receptor type 2 member 13): listed by NicheNet v1; predicted
- TAS2R14 (Taste receptor type 2 member 14): listed by NicheNet v1; predicted
- TAS2R16 (Taste receptor type 2 member 16): listed by NicheNet v1; predicted
- TAS2R3 (Taste receptor type 2 member 3): listed by NicheNet v1; predicted
- TAS2R31 (Taste receptor type 2 member 31): listed by NicheNet v1; predicted
- TAS2R38 (Taste receptor type 2 member 38): listed by NicheNet v1; predicted
- TAS2R39 (Taste receptor type 2 member 39): listed by NicheNet v1; predicted
- TAS2R4 (Taste receptor type 2 member 4): listed by NicheNet v1; predicted
- TAS2R40 (Taste receptor type 2 member 40): listed by NicheNet v1; predicted
- TAS2R41 (Taste receptor type 2 member 41): listed by NicheNet v1; predicted
- TAS2R46 (Taste receptor type 2 member 46): listed by NicheNet v1; predicted
- TAS2R60 (Taste receptor type 2 member 60): listed by NicheNet v1; predicted
- TAS2R7 (Taste receptor type 2 member 7): listed by NicheNet v1; predicted
- VIPR2 (Vasoactive intestinal polypeptide receptor 2): listed by NicheNet v1; predicted